CytokineR;IG;Type2
Organism: Homo sapiens
Source: Almen2009, classes

Members (8):
IFNAR1, IFNAR2, IFNGR1, IFNLR1, IL10RA, IL20RA, IL20RB, IL22RA1